F8VQK4
Organism: Mus musculus

Ligands in cell-cell communication lists:
- Slurp1 (Secreted Ly-6/uPAR-related protein 1): listed by OmniPath ligrecextra
- Slurp2 (Secreted Ly-6/uPAR domain-containing protein 2): listed by OmniPath ligrecextra